Caption: The insulin signaling pathway, which includes AMPK and mTOR, is one pathway that regulates protein synthesis initiation. When AMPK is activated, it inhibits mTORC1 activity either through phosphorylation of TSC or Raptor. The binding of mTOR and Raptor is necessary for mTORC1 formation and subsequent phosphorylation of p70 S6 kinase (S6K) or 4EBP2. Phosphorylation (activation) of S6K facilitates translation initiation by its phosphorylation of S6 ribosomal protein (S6). When 4EBP2 is phosphorylated (inhibited), eIF4E is able to form a complex with eukaryotic initiation factor 4G (eIF4G) to start cap-dependent translation.
Paper: Sleep deprivation impairs memory by attenuating mTORC1-dependent protein synthesis. Jennifer C. Tudor, et al. Sci Signal. ;9(425):ra41-ra41. PMC4890572, F2
Pathway figure: Sleep deprivation impairs memory by attenuating mTORC1-dependent protein synthesis
